Pathway figure: General synthetic pathway used for the synthesis of 2,4,6-trisubstituted-1,3,5-triazines
Paper: Synthesis of 2,4,6-Tri-substituted-1,3,5-Triazines. Carlos A. M. Afonso, et al. Molecules. 2006 Jan;11(1):81-102. PMC6148631, S2
